Kinetic measurements of one enzymatic reaction
Escherichia coli: acetylornithine deacetylase (EC 3.5.1.16), argE (P23908). Source: Mechanistic analysis of the argE-encoded N-acetylornithine deacetylase (PMID 10684608).
  forward direction; cofactor Co2+; rate law Michaelis-Menten; recombinant; pH 7, 25 °C; concentration(Co2+) 0.0001 M, kcat 1800 ± 40 s^-1, kcat/Km(N-Formyl-L-methionine) 9e+05 M^-1 s^-1, Km(N-Formyl-L-methionine) 0.002 ± 0.0002 M, concentration(N-Formyl-L-methionine) 0 to 0.05 M
Escherichia coli: peptide deformylase (EC 3.5.1.88), def (P0A6K3). Source: Structure of peptide deformylase and identification of the substrate binding site (PMID 9565550).
  forward direction; pH 7.2, 30 °C; Km(N-Formyl-L-methionine) 0.0041 M, concentration(unknown compound) 0.0084 mg/ml, concentration(N-Formyl-L-methionine) 0.001 to 0.032 M
  forward direction; inhibited by Poly(ethylene)glycol 1000; rate law Competitive inhibition; pH 7.2, 30 °C; Ki(Poly(ethylene)glycol 1000) 0.006 M, concentration(unknown compound) 0.0084 mg/ml, kcat 4.7 ± 0.2 s^-1, concentration(Poly(ethylene)glycol 1000) 0 to 0.01 M, concentration(N-Formyl-L-methionine) 0.001 to 0.032 M, Km(N-Formyl-L-methionine) 0.0125 M
Rattus norvegicus: formylmethionine deformylase (EC 3.5.1.31).
  forward direction; pH 7.4, 37 °C; Km(N-Formyl-L-methionine) 0.0033 M, Vmax 9.667e-08 mol s^-1 g^-1, concentration(N-Formyl-L-methionine) 0 to 0.02 M
  forward direction; pH 7.4, 37 °C; Vmax 5.833e-08 mol s^-1 g^-1, concentration(N-Formyl-L-methionine) 0 to 0.02 M, Km(N-Formyl-L-methionine) 0.005 M
Rattus norvegicus: formylmethionine deformylase (EC 3.5.1.31). Source: N-Formyl-methionine deformylase of animal tissues (PMID 883976).
  forward direction; tissue kidney; pH 7.4, 37 °C; Km(N-Formyl-L-methionine) 0.0065 M, Vmax 1.347e-06 mol s^-1 g^-1, concentration(N-Formyl-L-methionine) 0 to 0.02 M
  forward direction; tissue liver; pH 7.4, 37 °C; Km(N-Formyl-L-methionine) 0.0125 M, Vmax 4e-07 mol s^-1 g^-1, concentration(N-Formyl-L-methionine) 0 to 0.02 M
  forward direction; tissue brain; pH 7.4, 37 °C; Vmax 4.667e-08 mol s^-1 g^-1, Km(N-Formyl-L-methionine) 0.005 M, concentration(N-Formyl-L-methionine) 0 to 0.02 M
  forward direction; tissue muscle; pH 7.4, 37 °C; concentration(N-Formyl-L-methionine) 0 to 0.02 M, Km(N-Formyl-L-methionine) 0.005 M, Vmax 4.167e-08 mol s^-1 g^-1

Reaction: H2O + N-Formyl-L-methionine <-> L-Methionine + Formate (SABIO-RK)